Organism: Psychrobacter arcticus (strain DSM 17307 / VKM B-2377 / 273-4)

Sub-pathway: L-seryl-tRNA(Sec) from L-serine and tRNA(Sec)
Step 1 of 1: Serine--tRNA ligase, gene serS (Psyc_1618), UniProt Q4FR92, EC 6.1.1.11
  tRNA(Ser) + L-serine + ATP = L-seryl-tRNA(Ser) + AMP + diphosphate + H(+) [RHEA:12292]
  tRNA(Sec) + L-serine + ATP = L-seryl-tRNA(Sec) + AMP + diphosphate + H(+) [RHEA:42580]
  Location: Cytoplasm
  Function: Catalyzes the attachment of serine to tRNA(Ser). Is also able to aminoacylate tRNA(Sec) with serine, to form the misacylated tRNA L-seryl-tRNA(Sec), which will be further converted into selenocysteinyl-tRNA(Sec).
  Evidence for the pathway: by sequence model

Pathway: selenocysteinyl-tRNA(Sec) biosynthesis (aminoacyl-trna biosynthesis) in Psychrobacter arcticus (strain DSM 17307 / VKM B-2377 / 273-4).
